Organism: Yersinia pestis

Member: Anhydro-N-acetylmuramic acid kinase, gene anmK (YPO2372), UniProt Q0WEF0, EC 2.7.1.170
  1,6-anhydro-N-acetyl-beta-muramate + ATP + H2O = N-acetyl-D-muramate 6-phosphate + ADP + H(+) [RHEA:24952]
  Function: Catalyzes the specific phosphorylation of 1,6-anhydro-N-acetylmuramic acid (anhMurNAc) with the simultaneous cleavage of the 1,6-anhydro ring, generating MurNAc-6-P. Is required for the utilization of anhMurNAc either imported from the medium or derived from its own cell wall murein, and thus plays a role in cell wall recycling.
  Evidence for the pathway: by sequence model
Member: N-acetylmuramic acid 6-phosphate etherase, gene murQ (YPO2925), UniProt Q8ZCP8, EC 4.2.1.126
  N-acetyl-D-muramate 6-phosphate + H2O = N-acetyl-D-glucosamine 6-phosphate + (R)-lactate [RHEA:26410]
  Evidence for the pathway: by sequence model
Member: N-acetyl-D-glucosamine kinase, gene nagK (YPO1629), UniProt Q0WGE8, EC 2.7.1.59
  N-acetyl-D-glucosamine + ATP = N-acetyl-D-glucosamine 6-phosphate + ADP + H(+) [RHEA:17417]
Member: Beta-hexosaminidase, gene nagZ (YPO1615), UniProt Q8ZFS3, EC 3.2.1.52
  Hydrolysis of terminal non-reducing N-acetyl-D-hexosamine residues in N-acetyl-beta-D-hexosaminides.
  Location: Cytoplasm
  Function: Plays a role in peptidoglycan recycling by cleaving the terminal beta-1,4-linked N-acetylglucosamine (GlcNAc) from peptide-linked peptidoglycan fragments, giving rise to free GlcNAc, anhydro-N-acetylmuramic acid and anhydro-N-acetylmuramic acid-linked peptides.
  Evidence for the pathway: by sequence model

Pathway: peptidoglycan recycling (cell wall biogenesis) in Yersinia pestis.
